A lipid-related gene of Macaca mulatta (LIPID MAPS Proteome Database).

Together, these records describe DGKG, diacylglycerol kinase, gamma 90kDa (Macaca mulatta).